A lipid-related gene of Macaca mulatta (LIPID MAPS Proteome Database).

Similarity: Contains 2 ANK repeats.
Similarity: Contains ACB (acyl-CoA-binding) domain.
GO function: fatty-acyl-CoA binding (IEA)
Domains: Acyl-CoA-binding protein, ACBP; Ankyrin repeat; Ankyrin repeat-containing domain; FERM/acyl-CoA-binding protein, 3-helical bundle

The entry described above is ACBD6, acyl-CoA binding domain containing 6 (Macaca mulatta).